MNXR144345: carbonyl reductase (NADPH)

Reaction: ubiquinone-1 (MNXM113802) + NADPH (MNXM738702) = ubiquinol-2 (MNXM13204) + NADP(+) (MNXM5)
Not balanced or not checked.
EC numbers: 1.1.1.184 (carbonyl reductase (NADPH)); 1.6.5.11 (Transferred entry: 1.6.5.9)

The same reaction in each source database:
- SABIO-RK 11398: H+ + NADPH + Ubiquinone-1 = NADP+ + Ubiquinol
